# DDX21 (DExD-box helicase 21)

Organism: Homo sapiens
Source: CollecTRI2
Regulator class: candidate transcription cofactor
Content: signed links from curated resources and from text mining of abstracts (ExTRI2); counts in brackets are statements of an increase or a decrease

Activated targets (16):
- ATR (ATR checkpoint kinase): ExTRI2; PMID 37831098
- CCND1 (cyclin D1): ExTRI2; PMID 30322617, 25260534
- CDC5L (cell division cycle 5 like): ExTRI2; PMID 34903139
- CDK1 (cyclin dependent kinase 1): ExTRI2 (3 up, 0 down); PMID 35371306
- CDK2 (cyclin dependent kinase 2): ExTRI2; PMID 30322617
- CEP55 (centrosomal protein 55): ExTRI2 (3 up, 0 down); PMID 33497018
- CXCL8 (C-X-C motif chemokine ligand 8): ExTRI2; PMID 34578346
- DNAH8 (dynein axonemal heavy chain 8): ExTRI2; PMID 28705764
- ENPP2 (ectonucleotide pyrophosphatase/phosphodiesterase 2): ExTRI2; PMID 31251802
- GRHL3 (grainyhead like transcription factor 3): ExTRI2; PMID 36608661
- IFNA1 (interferon alpha 1): ExTRI2; PMID 37556111
- IL4 (interleukin 4): ExTRI2; PMID 36215001
- KLF4 (KLF transcription factor 4): ExTRI2; PMID 36608661
- OVOL1 (ovo like transcriptional repressor 1): ExTRI2; PMID 36608661
- RBPJ (recombination signal binding protein for immunoglobulin kappa J region): ExTRI2; PMID 36608661
- S100A9 (S100 calcium binding protein A9): ExTRI2; PMID 24391503

Repressed targets (5):
- NANOG (Nanog homeobox): ExTRI2; PMID 34255976
- POLI (DNA polymerase iota): ExTRI2; PMID 28475895
- IFNB1 (interferon beta 1): ExTRI2 (1 up, 2 down); PMID 36032158, 34578346
- SNAI1 (snail family transcriptional repressor 1): ExTRI2 (1 up, 1 down); PMID 30165191
- MAGED2 (MAGE family member D2): ExTRI2; PMID 31653714

Targets with no sign in the literature, given a positive sign by the database's default rules (6):
- AGO2 (argonaute RISC catalytic component 2): ExTRI2; PMID 33604619
- JUN (Jun proto-oncogene, AP-1 transcription factor subunit): ExTRI2; PMID 25260534
- MCM5 (minichromosome maintenance complex component 5): ExTRI2; PMID 37029300
- POLR1B (RNA polymerase I subunit B): ExTRI2; PMID 33202381
- SCN5A (sodium voltage-gated channel alpha subunit 5): ExTRI2; PMID 18570882
- SMN2 (survival of motor neuron 2, centromeric): ExTRI2; PMID 33604619
